# Jervell-Lange Nielsen Syndrome
Organism: Homo sapiens
Source: DisGeNet, disease

Members (2):
KCNE1, KCNQ1